Organism: Pectobacterium carotovorum subsp. carotovorum (strain PC1)

Sub-pathway: 5-amino-1-(5-phospho-D-ribosyl)imidazole-4-carboxamide from 5-amino-1-(5-phospho-D-ribosyl)imidazole-4-carboxylate
Step 1 of 2: Phosphoribosylaminoimidazole-succinocarboxamide synthase, gene purC (PC1_1141), UniProt C6DBS2, EC 6.3.2.6
  5-amino-1-(5-phospho-D-ribosyl)imidazole-4-carboxylate + L-aspartate + ATP = (2S)-2-[5-amino-1-(5-phospho-beta-D-ribosyl)imidazole-4-carboxamido]succinate + ADP + phosphate + 2 H(+) [RHEA:22628]
  Evidence for the pathway: by sequence model

Sub-pathway: 5-formamido-1-(5-phospho-D-ribosyl)imidazole-4-carboxamide from 5-amino-1-(5-phospho-D-ribosyl)imidazole-4-carboxamide (10-formyl THF route)
Step 1 of 1: Bifunctional purine biosynthesis protein PurH, gene purH (PC1_0225), UniProt C6DHT5, EC 2.1.2.3, 3.5.4.10
  (6R)-10-formyltetrahydrofolate + 5-amino-1-(5-phospho-beta-D-ribosyl)imidazole-4-carboxamide = 5-formamido-1-(5-phospho-D-ribosyl)imidazole-4-carboxamide + (6S)-5,6,7,8-tetrahydrofolate [RHEA:22192]
  IMP + H2O = 5-formamido-1-(5-phospho-D-ribosyl)imidazole-4-carboxamide [RHEA:18445]
  Evidence for the pathway: by sequence model

Sub-pathway: IMP from 5-formamido-1-(5-phospho-D-ribosyl)imidazole-4-carboxamide
Step 1 of 1: Bifunctional purine biosynthesis protein PurH, gene purH (PC1_0225), UniProt C6DHT5, EC 2.1.2.3, 3.5.4.10
  (6R)-10-formyltetrahydrofolate + 5-amino-1-(5-phospho-beta-D-ribosyl)imidazole-4-carboxamide = 5-formamido-1-(5-phospho-D-ribosyl)imidazole-4-carboxamide + (6S)-5,6,7,8-tetrahydrofolate [RHEA:22192]
  IMP + H2O = 5-formamido-1-(5-phospho-D-ribosyl)imidazole-4-carboxamide [RHEA:18445]
  Evidence for the pathway: by sequence model

Sub-pathway: N(2)-formyl-N(1)-(5-phospho-D-ribosyl)glycinamide from N(1)-(5-phospho-D-ribosyl)glycinamide (formate route)
Step 1 of 1: Formate-dependent phosphoribosylglycinamide formyltransferase, gene purT (PC1_1834), UniProt C6DFT2, EC 6.3.1.21
  N(1)-(5-phospho-beta-D-ribosyl)glycinamide + formate + ATP => N(2)-formyl-N(1)-(5-phospho-beta-D-ribosyl)glycinamide + ADP + phosphate + H(+) [RHEA:24829]
  Function: Involved in the de novo purine biosynthesis. Catalyzes the transfer of formate to 5-phospho-ribosyl-glycinamide (GAR), producing 5-phospho-ribosyl-N-formylglycinamide (FGAR). Formate is provided by PurU via hydrolysis of 10-formyl-tetrahydrofolate.
  Evidence for the pathway: by sequence model

Sub-pathway: 5-amino-1-(5-phospho-D-ribosyl)imidazole from N(2)-formyl-N(1)-(5-phospho-D-ribosyl)glycinamide
Step 2 of 2: Phosphoribosylformylglycinamidine cyclo-ligase, gene purM (PC1_1129), UniProt C6DBR0, EC 6.3.3.1
  2-formamido-N(1)-(5-O-phospho-beta-D-ribosyl)acetamidine + ATP = 5-amino-1-(5-phospho-beta-D-ribosyl)imidazole + ADP + phosphate + H(+) [RHEA:23032]
  Location: Cytoplasm
  Evidence for the pathway: by sequence model

Pathway: IMP biosynthesis via de novo pathway (purine metabolism) in Pectobacterium carotovorum subsp. carotovorum (strain PC1).
